# CYP19A1
Class: enzyme
Family: CYP11, CYP17, CYP19, CYP20 and CYP21 families
Genes: human CYP19A1; mouse Cyp19a1; rat Cyp19a1

Ligands:
Approved drug: aminoglutethimide (inhibitor, inhibition; human; PMID 19470632)
Approved drug: anastrozole (inhibitor, inhibition; pIC50 7.8; human; PMID 8903429)
Approved drug: exemestane (inhibitor, inhibition, selective; pKi 7.6; human; PMID 3386266)
Approved drug: exemestane (inhibitor, inhibition, selective; pIC50 7.4; human; PMID 3386266)
Approved drug: fadrozole (inhibitor, inhibition, non-selective; pIC50 8.4; human; PMID 1825337)
Approved drug: letrozole (inhibitor, inhibition, selective; pKi 10.7; human; PMID 22386564)
Approved drug: letrozole (inhibitor, inhibition, selective; pIC50 7.9; human; PMID 2149502)
Approved drug: testolactone (inhibitor, inhibition, selective; pKi 4.5; human; PMID 7083195)
(2S,4S)-ketoconazole (inhibitor, inhibition; pIC50 5.4; human; PMID 1495014)
azalanstat (inhibitor, inhibition; pKi 8.1; human; PMID 8340925)
endoxifen (inhibitor, inhibition; pKi 5.4; human; PMID 21390495)
endoxifen (inhibitor, inhibition; pIC50 5.2; human; PMID 21814747)
norendoxifen (inhibitor, inhibition; pKi 6.3; human; PMID 23731360)